Ortholog: mitochondrial RNA pseudouridine synthase RPUSD4
KEGG ortholog K22538
Symbol: RPUSD4
EC: 5.4.99.-

[Functional classification]
KEGG Orthology (KO) > Brite Hierarchies > Protein families: genetic information processing > Transfer RNA biogenesis
KEGG Orthology (KO) > Brite Hierarchies > Protein families: genetic information processing > Mitochondrial biogenesis
Transfer RNA biogenesis > Eukaryotic type > tRNA modification factors > Psudouridine synthases
Mitochondrial biogenesis > Mitochondrial DNA transcription, translation, and replication factors > Mitochondrial transcription and translation factors > Other mitochondrial DNA transcription and translation factors

[Genes in model organisms]
Homo sapiens (human): RPUSD4
Mus musculus (house mouse): Rpusd4
Rattus norvegicus (rat): Rpusd4
Danio rerio (zebrafish): rpusd4

[References]
Zaganelli S et al. The Pseudouridine Synthase RPUSD4 Is an Essential Component of Mitochondrial RNA Granules. J Biol Chem 292:4519-4532 (2017) PMID:28082677
